Relations of Homo sapiens MTERF2 in Comparative Toxicogenomics Database, through Pathway Commons
This database curates links between chemicals and genes. Its gene-to-gene pairs are inferred by rule, often only because both genes are linked to the same chemical, so the cited papers may not show a direct effect.

MTERF2 has its expression controlled by NOG [PMID 27188386].
MTERF2 is affected by Resveratrol [PMID 23557933]; acrylamide [PMID 28959563, 32763439]; benzo[a]pyrene [PMID 27901495]; copper(II) sulfate [PMID 19549813]; cyclosporin A [PMID 20106945, 25562108]; dicrotophos [PMID 28302478]; dorsomorphin [PMID 27188386]; leflunomide [PMID 28988120, 29427785]; methylmercury chloride [PMID 28001369]; nickel atom [PMID 24768652, 25583101]; paracetamol [PMID 21420995, 22230336, 25704631, 33387578]; quercetin [PMID 21632981]; sunitinib [PMID 31533062]; testosterone [PMID 33359661]; valproic acid [PMID 23179753, 25979313, 26272509, 27188386, 28001369].